One subsystem of OptFlux repository model iMA871, a genome-scale metabolic model of an organism that the file does not name: 2 reactions and 1 gene.

- 0.25 Cerebrin 1(comp. A) + 0.25 Cerebrin 1(comp. B) + 0.25 Cerebrin 1(comp. C) + 0.25 Cerebrin 1(comp. D) → Cerebrin 1_C37H74NO4 in the cytoplasm. Artificial reaction, no gene assigned.
- Sphinganine(C20) + Octadecenoyl-CoA_C39H68N7O17P3S → Coenzyme A_C21H36N7O16P3S + Cerebrin 2(comp. D) in the cytoplasm. Ceramide synthase (EC 2.3.1.24), encoded by g52868.

Subsystem: Biosynthesis of Cerebrin 6